taxusin,[reduced NADPH---hemoprotein reductase]:oxygen 2-oxidoreductase
KEGG reaction R13019

## Equation
Taxusin + [Reduced NADPH---hemoprotein reductase] + Oxygen <=> 2alpha-Hydroxytaxusin + [Oxidized NADPH---hemoprotein reductase] + H2O

## Compounds
  H2O (C00001, H2O)
  Oxygen (C00007, O2)
  [Reduced NADPH---hemoprotein reductase] (C03024)
  [Oxidized NADPH---hemoprotein reductase] (C03161)
  Taxusin (C20152, C28H40O8)
  2alpha-Hydroxytaxusin (C22520)

## Enzymes
  taxoid 2alpha-hydroxylase (EC 1.14.14.183)
